EC 2.4.1.90: N-acetyllactosamine synthase (BRENDA) (part 1 of 4)
Reaction: UDP-alpha-D-galactose + N-acetyl-D-glucosamine = UDP + N-acetyllactosamine
Class: Transferases > Glycosyltransferases > Hexosyltransferases
Synonyms: acetyllactosamine synthetase, B4GALT1, B4GALT3, beta 1,4 galactosyltransferase I, beta 1,4-galactosyltransferase 1, beta 1,4GalT II, beta 1,4GTI, beta(1,4)-galactosyltransferase, beta(1,4)-GT, beta(1-4)galactosyltransferase, beta-1,4-galactosyltransferase, beta-1,4-galactosyltransferase III, beta-1,4-galactosyltransferase IV, beta-1,4-galactosyltransferase-1, beta-1,4-GalT, beta-1,4-GT-IV, beta-N-acetylglucosaminide beta1-4-galactosyltransferase, beta1,4-Gal-transferase T1, beta1,4-galactosyltransferase, beta1,4-galactosyltransferase I, beta1,4-galactosyltransferase II, beta1,4-galactosyltransferase-1, beta1,4-galactosyltransferase-7, beta1,4-galactosyltransferase-I, beta1,4-GT, beta1,4GalT II, beta1-4-galactosyltransferase, beta1-4GalT, beta4Gal-T, beta4Gal-T1, beta4Gal-T7, beta4GalT, beta4GalT1, betaGALT1, beta[1-4]GalT, EC 2.4.1.98, Gal-T, galactosyltransferase, uridine diphosphogalactose-acetylglucosamine, GALT, GalT1, GalTase, GalTase-I, GTase, Hp1-4GalT, lactosamine synthase, lactosamine synthetase, lactose synthetase A protein, More, N-acetyllactosamine synthetase, NAL synthetase, NmLgtB, UDP-beta-1,4-galactosyltransferase, UDP-Gal:N-acetylglucosamine beta1-4-galactosyltransferase, UDP-galactose N-acetylglucosamine beta-4-galactosyltransferase, UDP-galactose-acetylglucosamine galactosyltransferase, UDP-galactose-N-acetylglucosamine beta-1,4-galactosyltransferase, UDP-galactose-N-acetylglucosamine galactosyltransferase, UDP-galactose/N-acetylglucosamine beta1,4 galactosyltransferase, UDP-galactose: N-acetylglucosamine beta 1-4 galactosyltransferase, UDP-galactose:N-acetylglucosaminide beta1-4-galactosyltransferase, UDPgalactose-N-acetylglucosamine beta-D-galactosyltransferase, UDPgalactose:N-acetylglucosaminyl(beta1-4)galactosyltransferase, uridine diphosphogalactose-acetylglucosamine galactosyltransferase
KEGG pathways: Galactose metabolism
MetaCyc pathways: ABH and Lewis epitopes biosynthesis from type 2 precursor disaccharide; biosynthesis of Lewis epitopes (H. pylori); i antigen and I antigen biosynthesis; terminal O-glycans residues modification (via type 2 precursor disaccharide)

Paquet, M.R.; Moscarello, M.A. A kinetic comparison of partially purified rat liver Golgi and rat serum galactosyltransferases (1984), Biochem. J., 218, 745-751.
Organisms: Bos taurus, Rattus norvegicus
Substrates and products: UDPgalactose + N-acetylglucosamine -> UDP + N-acetyllactosamine [Rattus norvegicus, Bos taurus]
Metals and ions: Mn2+ [Bos taurus]; Mn2+ (maximal activity at 3-5 mM) [Rattus norvegicus]; Mn2+ (optimal concentration 3-5 mM) [Rattus norvegicus]
Inhibitors (-): alpha-lactalbumin (inhibits reaction with UDPgalactose and N-acetylglucosamine) [Bos taurus, Rattus norvegicus]
KM: 0.043 mM for UDPgalactose [Bos taurus]; 0.052 mM for UDPgalactose (enzyme from serum) [Rattus norvegicus]; 0.065 mM for UDPgalactose (enzyme from liver) [Rattus norvegicus]; 0.33 mM for N-acetylglucosamine (enzyme from liver) [Rattus norvegicus]; 0.5 mM for N-acetylglucosamine [Bos taurus]; 1.49 mM for N-acetylglucosamine [Rattus norvegicus]
Localisation: Golgi apparatus [Rattus norvegicus, Bos taurus]
Source tissue: liver [Rattus norvegicus, Bos taurus]; serum [Rattus norvegicus]
Storage: 4°C, purified and concentrated enzyme is stable for 4 weeks [Rattus norvegicus]
Purification: partial [Rattus norvegicus]

Ramakrishnan, B.; Qasba, P.K. Crystal structure of lactose synthase reveals a large conformational change in its catalytic component, the beta1,4-galactosyltransferase-I (2001), J. Mol. Biol., 310, 205-218.
Organisms: Bos taurus
Crystal structure: recombinant enzyme, crystal structure of lactose synthase reveals a large conformational change in its catalytic component, the beta1,4-galactosyltransferase-I

Blanken, W.M.; van den Eijnden, D.H. Biosynthesis of terminal Gal alpha (1-3)Gal beta 1-4)GlcNAc-R oligosaccharide sequences on glycoconjugates. Purification and acceptor specificity of a UDP-Gal:N-acetyllactosaminide alpha(1-3)galactosyltransferase from calf thymus (1985), J. Biol. Chem., 260, 12927-12934.
Organisms: Bos taurus
Source tissue: thymus
Subunits: x * 51000, SDS-PAGE
Molecular weight: 51000 x * 51000, SDS-PAGE; 59000 gel filtration
Organism: calf
Specific activity (µmol/min/mg): additional information

Smith, C.A.; Brew, K. Isolation and characteristics of galactosyltransferase from Golgi membranes of lactating sheep mammary glands (1977), J. Biol. Chem., 252, 7294-7299.
Organisms: Ovis aries
Metals and ions: Mn2+ (required)
Localisation: Golgi apparatus
Source tissue: mammary gland
Storage: 4°C, 0.1% bovine serum albumin, stable for 3 months

Helting, T.; Erbing, B. Galactosyltransfer in mouse mastocytoma: purification and properties of N-acetyllactosamine synthetase (1973), Biochim. Biophys. Acta, 293, 94-104.
Organisms: Mus musculus
Substrates and products: UDPgalactose + glucose -> lactose + UDP (in presence of alpha-lactalbumin); UDPgalactose + N-acetylglucosamine -> UDP + N-acetyllactosamine
Metals and ions: Ca2+ (can partially replace Mn2+); Mg2+ (can partially replace Mn2+); Mn2+ (required)
Activators (+): alpha-lactalbumin (stimulates transfer of galactose from UDPgalactose to N-acetylgalactosamine)
KM: 0.25 mM for UDPgalactose; 1 mM for N-acetylglucosamine
Localisation: microsome
Source tissue: mastocytoma cell
pH optimum: 8.2
pH range: 5-9.3 (pH 5.0: about 60% of maximal activity, pH 9.3: about 45% of maximal activity)
pH stability: 5-9

Schachter, H.; Jabbal, I.; Hudgin, R.L.; Pinteric, L. Intracellular localization of liver sugar nucleotide glycoprotein glycosyltransferases in a Golgi-rich fraction (1970), J. Biol. Chem., 245, 1090-1100.
Organisms: Rattus norvegicus
Natural substrates and products: UDPgalactose + N-acetylglucosaminyl at the non-reducing ends of protein-bound oligosaccharides -> ? (the enzyme may be involved in the synthesis of plasma glycoproteins by the liver during secretion, and may possibly be required for secretion of these proteins)
Substrates and products: UDPgalactose + N-acetylglucosamine -> UDP + N-acetyllactosamine
Localisation: Golgi apparatus
Source tissue: liver

Deshmukh, D.S.; Bear, W.D.; Soifer, D. Isolation and characterization of an enriched Golgi fraction from rat brain (1978), Biochim. Biophys. Acta, 542, 284-295.
Organisms: Rattus norvegicus
Substrates and products: UDPgalactose + N-acetylglucosamine -> UDP + N-acetyllactosamine
Localisation: Golgi apparatus; Golgi membrane
Source tissue: brain
Thermal stability: 45 °C (stable up to)

Nakazawa, K.; Furukawa, K.; Kobata, A.; Narimatsu, H. Characterization of a murine beta 1-4 galactosyltransferase expressed in COS-1 cells (1991), Eur. J. Biochem., 196, 363-368.
Organisms: Mus musculus
Reaction and mechanism: UDP-alpha-D-galactose + N-acetyl-D-glucosamine = UDP + N-acetyllactosamine (the sequences of cDNA isolated from mammary and F9 cell lines are identical, thus indicating that EC 2.4.1.38 and EC 2.4.1.90 are non-distinguishable)
Substrates and products: UDPgalactose + asialo-agalacto-transferrin -> ? (transfer of galactose to N-acetylglucosamine residues of Asn-linked sugar chains of glycoproteins in a beta1-4linkage); UDPgalactose + glucose -> lactose + UDP (in presence of alpha-lactalbumin); UDPgalactose + N-acetylglucosamine -> UDP + N-acetyllactosamine
Metals and ions: Mn2+ (required); Mn2+ (optimal concentration is 10 mM)
Activators (+): alpha-lactalbumin (stimulates transfer of galactose from UDPgalactose to N-acetylgalactosamine)
Inhibitors (-): alpha-lactalbumin (partially inhibits reaction with UDPgalactose and asialo-agalacto-transferrin); EDTA
KM: 0.024 mM for UDPgalactose (enzyme in pCMGT1-transfected cells); 0.056 mM for asialo-agalacto-transferrin (enzyme in pCMGT1-transfected cells); 1.9 mM for N-acetylglucosamine (enzyme in pCMGT1-transfected cells)
Source tissue: F9 cell
Cloning: expression in Cos-1 cells

Nakazawa, K.; Ando, T.; Kimura, T.; Narimatsu, H. Cloning and sequencing of a full-length cDNA of mouse N-acetylglucosamine (beta 1-4)galactosyltransferase (1988), J. Biochem., 104, 165-168.
Organisms: Mus musculus
Source tissue: F9 cell
Cloning: cloning and sequencing of the full-length cDNA

Shaper, N.L.; Hollis, G.F.; Douglas, J.G.; Kirsch, I.R.; Shaper, J.H. Characterization of the full length cDNA for murine beta-1,4-galactosyltransferase. Novel features at the 5-end predict two translational start sites at two in-frame AUGs (1988), J. Biol. Chem., 263, 10420-10428.
Organisms: Mus musculus
Natural substrates and products: UDPgalactose + N-acetylglucosaminyl at the non-reducing ends of protein-bound oligosaccharides; comment, then products: biosynthesis of carbohydrate moieties of glycoproteins and glycolipids, role in intercellular recognition and adhesion (not stated)
Substrates and products: UDPgalactose + N-acetylglucosaminyl at the non-reducing ends of protein-bound oligosaccharides biosynthesis of carbohydrate moieties of glycoproteins and glycolipids, role in intercellular recognition and adhesion; products: (not stated)
Localisation: Golgi apparatus
Source tissue: C-127 cell
Molecular weight: two related forms of enzyme of 399 and 386 amino acids are synthesized as a consequence of alternative translation initiation. The long enzyme form has a NH2-terminal extension of 13 amino acids; 42960 calculation from gene sequence, short form, transmembrane enzyme; 44420 long form with NH2-terminal extension of 13 amino acids, calculation from gene sequence

Shaper, N.L.; Shaper, J.H.; Meuth, J.L.; Fox, J.L.; Chang, H.; Kirsch, I.R.; Hollis, G.F. Bovine galactosyltransferase: identification of a clone by direct immunological screening of a cDNA expression library (1986), Proc. Natl. Acad. Sci. USA, 83, 1573-1577.
Organisms: Bos taurus
Natural substrates and products: UDPgalactose + N-acetylglucosaminyl at the non-reducing ends of protein-bound oligosaccharides -> (not stated)
Substrates and products: UDPgalactose + N-acetylglucosaminyl at the non-reducing ends of protein-bound oligosaccharides -> (not stated)
Source tissue: MDBK cell ATCC No. CCL22
Cloning: isolation of a cDNA clone that encodes a major portion of galactosyltransferase

Shaper, N.L.; Wright, W.W.; Shaper, J.H. Murine beta 1,4-galactosyltransferase: both the amounts and structure of the mRNA are regulated during spermatogenesis (1990), Proc. Natl. Acad. Sci. USA, 87, 791-795.
Organisms: Mus musculus
Source tissue: spermatogonium during differentiation from spermatogonia to pachytene spermatocytes the amount of UDP beta1,4-galactosyltransferase mRNA is reduced to barley detectable levels; testis during differentiation from spermatogonia to pachytene spermatocytes the amount of UDO beta1,4-galactosyltransferase mRNA is reduced to barley detectable levels

Narimatsu, H.; Sinha, S.; Brew, K.; Okayama, H.; Qasba, P.K. Cloning and sequencing of cDNA of bovine N-acetylglucosamine (beta 1-4)galactosyltransferase (1986), Proc. Natl. Acad. Sci. USA, 83, 4720-4724.
Organisms: Bos taurus
Metals and ions: Mn2+
Source tissue: mammary gland
Cloning: cloning and sequencing of cDNA

Watzele, G.; Berger, E.G. Near identity of HeLa cell galactosyltransferase with the human placental enzyme (1990), Nucleic Acids Res., 18, 7174.
Organisms: Homo sapiens
Source tissue: HeLa cell; placenta
Cloning: comparison of sequences of enzyme from placenta and HeLa cells

Amano, J.; Straehl, P.; Berger, E.G.; Kochibe, N.; Kobata, A. Structures of mucin-type sugar chains of the galactosyltransferase purified from human milk. Occurrence of the ABO and Lewis blood group determinants (1991), J. Biol. Chem., 266, 11461-11477.
Organisms: Homo sapiens
Source tissue: milk
Post-translational modification: glycoprotein structure of mucin-type sugar depends on blood group

Yadav, S.; Brew, K. Identification of a region of UDP-galactose:N-acetylglucosamine beta 4-galactosyltransferase involved in UDP-galactose binding by differential labeling (1990), J. Biol. Chem., 265, 14163-14169.
Organisms: Bos taurus
Inhibitors (-): UDP (treatment with periodate-cleaved UDP and NaCNBH3 results in a loss of 80% of enzyme activity, which is largely prevented by UDP-galactose)
Localisation: soluble
Source tissue: milk

D'Agostaro, G.; Bendiak, B.; Tropak, M. Cloning of cDNA encoding the membrane-bound form of bovine beta 1,4-galactosyltransferase (1989), Eur. J. Biochem., 183, 211-217.
Organisms: Bos taurus
Natural substrates and products: UDPgalactose + N-acetylglucosaminyl at the non-reducing ends of protein-bound oligosaccharides -> ? (enzyme participates in the biosynthesis of the oligosaccharide structures of glycoproteins and glycolipids)
Localisation: Golgi apparatus; membrane (N-terminal hydrophobic segment serves as the membrane anchor, the C-terminal region is oriented within the lumen of the Golgi membranes)
Source tissue: liver; milk
Molecular weight: 44880 Da (unglycosylated enzyme, calculation from gene sequence)

Hollis, G.F.; Douglas, J.G.; Shaper, N.L.; Shaper, J.H.; Stafford-Hollis, J.M.; Evans, R.J.; Kirsch, I.R. Genomic structure of murine beta-1,4-galactosyltransferase (1989), Biochem. Biophys. Res. Commun., 162, 1069-1075.
Organisms: Mus musculus
Substrates and products: UDPgalactose + N-acetylglucosamine -> UDP + N-acetyllactosamine
Localisation: Golgi apparatus; Golgi membrane
Cloning: isolation and characterization of the genomic locus

Mengle-Gaw, L.; McCoy-Haman, M.F.; Tiemeier, D.C. Genomic structure and expression of human beta-1,4-galactosyltransferase (1991), Biochem. Biophys. Res. Commun., 176, 1269-1276.
Organisms: Homo sapiens
Localisation: Golgi apparatus
Source tissue: HeLa cell (expression of extremely high levels of mRNA)
Cloning: molecular cloning and nucleotide sequencing

Krezdorn, C.H.; Watzele, G.; Kleene, R.B.; Ivanov, S.X.; Berger, E.G. Purification and characterization of recombinant human beta 1-4 galactosyltransferase expressed in Saccharomyces cerevisiae (1993), Eur. J. Biochem., 212, 113-120.
Organisms: Homo sapiens, Saccharomyces cerevisiae
Source tissue: HeLa cell [Homo sapiens]
Post-translational modification: glycoprotein [Homo sapiens]
Subunits: x * 47000, deglycosylated enzyme form, SDS-PAGE [Homo sapiens]; x * 48000, glycosylated enzyme form [Homo sapiens]
Molecular weight: 47000 x * 47000, deglycosylated enzyme form, SDS-PAGE [Homo sapiens]; 48000 x * 48000, glycosylated enzyme form [Homo sapiens]
Temperature optimum: 42 [Homo sapiens]
Storage: -20°C, stable fo at least 1 month [Homo sapiens]
Cloning: recombinant enzyme is N-glycosylated [Homo sapiens]
Purification: expressed in Saccharomyces cerevisiae [Homo sapiens]
KM (mM): 0.028 UDPgalactose recombinant enzyme [Homo sapiens]; 0.082 UDPgalactose [Homo sapiens]; 2.8 N-acetylglucosamine [Homo sapiens]; 3.6 N-acetylglucosamine recombinant enzyme [Homo sapiens]
Organism: expressed in [Saccharomyces cerevisiae]
Specific activity (µmol/min/mg): 4.7 [Homo sapiens]
Temperature Stability [°C]: 56 inactivation at [Homo sapiens]

Kawano, J.i.; Oinuma, T.; Nakayama, T.; Suganuma, T. Characterization of beta 1->4 galactosyltransferase purified from rat liver microsomes (1992), J. Biochem., 111, 568-572.
Organisms: Rattus norvegicus
Substrates and products: UDPgalactose + ovomucoid -> UDP + ovomucoid with beta-1,4-bound galactose
Localisation: Golgi apparatus; microsome; soluble
Source tissue: liver
Subunits: x * 53000, SDS-PAGE
Molecular weight: 53000 Da (x * 53000, SDS-PAGE)
pH optimum: 6.5

Bendiak, B.; Ward, L.D.; Simpson, R.J. Proteins of the Golgi apparatus. Purification to homogeneity, N-terminal sequence, and unusually large Stokes radius of the membrane-bound form of UDP-galactose:N-acetylglucosamine beta 1-4galactosyltransferase from rat liver (1993), Eur. J. Biochem., 216, 405-417.
Organisms: Rattus norvegicus
Substrates and products: UDPgalactose + N-acetylglucosamine -> UDP + N-acetyllactosamine
Specific activity: 19.8 µmol/min/mg
Localisation: membrane
Source tissue: liver
Subunits: x * 50000-51000, SDS-PAGE
Molecular weight: 440000 Da (gel filtration)

Mitranic, M.M.; Moscarello, M.A. The influence of various lipids on the activity of bovine milk galactosyltransferase (1980), Can. J. Biochem., 58, 809-814.
Organisms: Bos taurus
Substrates and products: UDPgalactose + N-acetylglucosamine -> UDP + N-acetyllactosamine
Activators (+): dimyristoylphosphatidylcholine (activation); histone (activation); lysophosphatidylcholine (activation); Methylphosphatidylic acid (activation); phosphatidylcholine (activation); phosphatidylethanolamine (activation); phosphatidylglycerol (activation)
Inhibitors (-): phosphatidic acid; phosphatidylserine
Source tissue: milk

Weiser, M.M.; Majumdar, S.; Wilson, J.R.; Luther, R. Distribution, purification and characterization of rat intestinal UDPgalactose: N-acetylglucosaminyl(beta 1->4)galactosyltransferase (1987), Biochim. Biophys. Acta, 924, 323-331.
Organisms: Rattus norvegicus
Substrates and products: UDPgalactose + ovalbumin -> ?
Metals and ions: Mn2+ (required); Mn2+ (0.0025 mM required for half-maximal activity)
Inhibitors (-): Zn2+
KM: 0.03 mM for UDPgalactose
Specific activity: 0.07 µmol/min/mg
Source tissue: intestinal mucosa (ileal-colonic); intestine (regional distribution)
Subunits: x * 70000-75000, SDS-PAGE
Storage: -20°C, partially purified enzyme stable for several weeks, purified enzyme stable for 1 week

Clark, P.E.; Moscarello, M.A. The modulating effects of lipids on purified rat liver Golgi galactosyltransferase (1986), Biochim. Biophys. Acta, 859, 143-150.
Organisms: Rattus norvegicus
Activators (+): dimyristoylphosphatidylcholine (activation); dioleoylphosphatidylcholine (activation); dipalmitoylphosphatidylcholine (activation); Distearoylphosphatidylcholine (activation); phosphatidylcholine (activation)
Inhibitors (-): phosphatidic acid; phosphatidylethanolamine; phosphatidylglycerol
Specific activity: 0.291 µmol/min/mg
Localisation: Golgi apparatus; Golgi membrane
Source tissue: liver
Storage: 4°C, concentrated enzyme

Paquet, M.R.; Narasimhan, S.; Schachter, H.; Moscarello, M.A. Branch specificity of purified rat liver Golgi UDP-galactose: N-acetylglucosamine beta-1,4-galactosyltransferase. Preferential transfer of of galactose on the GlcNAc beta 1,2-Man alpha 1,3-branch of a complex biantennary Asn-linked oligosaccharide (1984), J. Biol. Chem., 259, 4716-4721.
Organisms: Rattus norvegicus
Natural substrates and products: UDPgalactose + N-acetylglucosaminyl at the non-reducing ends of protein-bound oligosaccharides -> (not stated)
Substrates and products: UDP-alpha-D-galactose + galactosyl-beta-1,4-N-acetylglucosaminyl-beta-1,2-mannosyl-alpha-1,6-(N-acetylglucosaminyl-beta-1,2-mannosyl-alpha-1,3-)mannosyl-beta-1,4-N-acetylglucosaminyl-beta-1,4-(fucosyl-alpha-1,6-)N-acetylglucosaminyl-asparagine -> (not stated); UDP-alpha-D-galactose + N-acetylglucosaminyl-beta-1,2-mannosyl-alpha-1,6-(galactosyl-beta-1,4-N-acetylglucosaminyl-beta-1,2-mannosyl-alpha-1,3-)mannosyl-beta-1,4-N-acetylglucosaminyl-beta-1,4-(fucosyl-alpha-1,6-)N-acetylglucosaminyl-asparagine -> (not stated); UDPgalactose + N-acetylglucosaminyl at the non-reducing ends of protein-bound oligosaccharides -> (not stated); UDPgalactose + N-acetylglucosaminyl-beta-1,2-mannosyl-alpha-1,6-(N-acetylglucosaminyl-beta-1,2-mannosyl-alpha-1,3-)mannosyl-beta-1,4-N-acetylglucosaminyl-beta-1,4-(fucosyl-alpha-1,6-)N-acetylglucosaminyl-asparagine -> UDP + galactosyl-beta-1,4-N-acetylglucosaminyl-beta-1,2-mannosyl-alpha-1,6-(galactosyl-beta-1,4-N-acetylglucosaminyl-beta-1,2-mannosyl-alpha-1,3-)mannosyl-beta-1,4-N-acetylglucosaminyl-beta-1,4-(fucosyl-alpha-1,6-)N-acetylglucosaminyl-asparagine galactose is transferred much faster to the N-acetylglucosaminyl-beta-1,2-mannosyl-alpha-1,3-branch than to the N-acetylglucosaminyl-beta-1,2-mannosyl-alpha-1,6-branch
Localisation: Golgi apparatus
Source tissue: liver
KM (mM): 0.13 N-acetylglucosaminyl-beta-1,2-mannosyl-alpha-1,6-(N-acetylglucosaminyl-beta-1,2-mannosyl-alpha-1,3-)mannosyl-beta-1,4-N-acetylglucosaminyl-beta-1,4-(fucosyl-alpha-1,6-)N-acetylglucosaminyl-asparagine; 0.43 N-acetylglucosaminyl-beta-1,2-mannosyl-alpha-1,6-(galactosyl-beta-1,4-N-acetylglucosaminyl-beta-1,2-mannosyl-alpha-1,3-)mannosyl-beta-1,4-N-acetylglucosaminyl-beta-1,4-(fucosyl-alpha-1,6-)N-acetylglucosaminyl-asparagine; 6.28 galactosyl-beta-1,4-N-acetylglucosaminyl-beta-1,2-mannosyl-alpha-1,6-(N-acetylglucosaminyl-beta-1,2-mannosyl-alpha-1,3-)mannosyl-beta-1,4-N-acetylglucosaminyl-beta-1,4-(fucosyl-alpha-1,6-)N-acetylglucosaminyl-asparagine

Russo, R.N.; Shaper, N.L.; Taatjes, D.J.; Shaper, J.H. Beta 1,4-galactosyltransferase: a short NH2-terminal fragment that includes the cytoplasmic and transmembrane domain is sufficient for Golgi retention (1992), J. Biol. Chem., 267, 9241-9247.
Organisms: Bos taurus
Natural substrates and products: UDPgalactose + N-acetylglucosaminyl at the non-reducing ends of protein-bound oligosaccharides -> ? (enzyme functions in the coordinate biosynthesis of complex oligosaccharides, proposed to function in intercellular recognition and/or adhesion)
Localisation: Golgi apparatus (short and long enzyme form are resident trans-Golgi proteins, the NH2-terminal segment contains the cytoplasmic and transmembrane domains); membrane
Post-translational modification: glycoprotein
Cloning: expression of short and long enzyme form in CHO-cells

Blanken, W.M.; Hooghwinkel, G.J.M.; van den Eijnden, D.H. Biosynthesis of blood-group I and i substances. Specificity of bovine colostrum beta-N-acetyl-D-glucosaminide beta 1-4 galactosyltransferase (1982), Eur. J. Biochem., 127, 547-552.
Organisms: Bos taurus
Substrates and products: UDPgalactose + N-acetylglucosamine -> UDP + N-acetyllactosamine; UDPgalactose + N-acetylglucosaminyl-beta-1,3-(galactosyl-beta-1,4-N-acetylglucosaminyl-beta-1,6-)galactose -> UDP + galactosyl-beta-1,4-N-acetylglucosaminyl-beta-1,3-(galactosyl-beta-1,4-N-acetylglucosaminyl-beta-1,6-)galactose; UDPgalactose + N-acetylglucosaminyl-beta-1,3-(N-acetylglucosaminyl-beta-1,6-)galactose -> UDP + galactosyl-beta-1,4-N-acetylglucosaminyl-beta-1,3-(N-acetylglucosaminyl-beta-1,6-)galactose; UDPgalactose + N-acetylglucosaminyl-beta-1,3-galactose -> UDP + galactosyl-beta-1,4-N-acetylglucosaminyl-beta-1,3-galactose; UDPgalactose + N-acetylglucosaminyl-beta-1,6-galactose -> UDP + galactosyl-beta-1,4-N-acetylglucosaminyl-beta-1,6-galactose
Source tissue: colostrum
Stability: Triton X-100 essential for stability during purification
KM (mM): 1.5 N-acetylglucosaminyl-beta-1,6-galactose N-acetylglucosaminyl-beta-1,3-(N-acetylglucosaminyl-beta-1,6-)galactose; 1.9 N-acetylglucosamine N-acetylglucosaminyl-beta-1,3-galactose; 3.4 N-acetylglucosaminyl-beta-1,3-(galactosyl-beta-1,4-N-acetylglucosaminyl-beta-1,6-)galactose; 8.2 N-acetylglucosamine

Berger, E.G.; Kozdrowski, I.; Weiser, M.M.; van den Eijnden, D.H.; Schiphorst, W.E.C.M. Human serum galactosyltransferase: distinction, separation and product identification of two galactosyltransferase activities (1978), Eur. J. Biochem., 90, 213-222.
Organisms: Homo sapiens
Substrates and products: UDP-alpha-D-galactose + N-acetyl-D-galactosamine -> ?; UDPgalactose + asialo agalacto alpha1 acid glycoprotein -> ?; UDPgalactose + glucose -> lactose + UDP (in presence of alpha-lactalbumin); UDPgalactose + N-acetylglucosamine -> UDP + N-acetyllactosamine; UDPgalactose + ovalbumin -> ?
Activators (+): alpha-lactalbumin (stimulates transfer of galactose from UDPgalactose to N-acetylgalactosamine)
KM: 2.3 mM for N-acetylglucosamine; 850 mM for N-acetyl-D-galactosamine
Source tissue: serum

Rao, G.J.S.; Chyatte, D.; Nadler, H.L. Enhancement of UDPgalactose: glycoprotein galactosyltransferase in cultured human skin fibroblasts by cationic polypeptides (1978), Biochim. Biophys. Acta, 541, 435-443.
Organisms: Homo sapiens
Substrates and products: UDPgalactose + ovalbumin -> (not stated)
Metals and ions: Mn2+ required; Mn2+ Km: 0.03 mM
Activators (+): poly(L-Arg) activation; poly(L-Lys) activation; Protamine sulfate activation
Inhibitors (-): poly(L-Glu)
Source tissue: skin fibroblast
KM (mM): effects of cationic polypeptides; 0.019 UDPgalactose; 0.27 ovalbumin

Fraser, I.H.; Wadden, P.; Mookerjea, S. Purification and stabilization of galactosyltransferase from serum and lysolecithin extracted microsomes (1980), Can. J. Biochem., 58, 878-884.
Organisms: Rattus norvegicus
Substrates and products: UDPgalactose + glucose in presence of alpha-lactalbumin; products: lactose + UDP; UDPgalactose + N-acetylglucosamine -> UDP + N-acetyllactosamine
Metals and ions: Mn2+ required
Activators (+): alpha-lactalbumin stimulates transfer of galactose from UDPgalactose to N-acetylgalactosamine
Inhibitors (-): alpha-lactalbumin; EDTA
Localisation: microsome; soluble
Source tissue: liver; serum
Stability: ammonium sulfate stabilizes during storage; glycerol stabilizes during storage
Storage: -20°C, bovine serum albumin, stable for up to 60 d
KM (mM): 0.0118 UDPgalactose enzyme from liver microsomal membrane; 0.01205 UDPgalactose enzyme from serum
pH Optimum: 6.5

Bouchilloux, S. Purification by affinity chromatography and some properties of microsomal galactosyltransferase from pig thyroid (1979), Biochim. Biophys. Acta, 569, 135-144.
Organisms: Sus scrofa
Substrates and products: UDPgalactose + degalactosylated fetuin -> UDP + fetuin containing beta-1,4-galactose linkages; UDPgalactose + N-acetylglucosamine -> UDP + N-acetyllactosamine
Metals and ions: Mn2+ (required); Mn2+ (optimal concentration is 5-10 mM MnCl2)
Inhibitors (-): EDTA
KM: 0.08 mM for UDPgalactose; 4 mM for N-acetylglucosamine
Localisation: Golgi apparatus; membrane; microsome
Source tissue: thyroid gland
Subunits: monomer (1 * 74000, SDS-PAGE)
Molecular weight: 70000 Da (gel filtration); 74000 Da (1 * 74000, SDS-PAGE)
pH optimum: 6.4-7.6
Temperature optimum: 37 °C (activity at 37°C is faster than at 31°C or at 27°C)

Tsopanakis, A.D.; Herries, D.G. Bovine galactosyl transferase. Substrate.managanese complexes and the role of manganese ions in the mechanism (1978), Eur. J. Biochem., 83, 179-188.
Organisms: Bos taurus
Reaction and mechanism: UDP-alpha-D-galactose + N-acetyl-D-glucosamine = UDP + N-acetyllactosamine (mechanism)
Substrates and products: UDPgalactose + N-acetylglucosamine -> UDP + N-acetyllactosamine
Metals and ions: Mn2+ (required)
Source tissue: colostrum; milk
Subunits: x * 54000, enzyme from milk, SDS-PAGE
Molecular weight: 54000 Da (x * 54000, enzyme from milk, SDS-PAGE)
Storage: -20°C, 1 mg/ml bovine serum albumin

Andree, P.J.; Berliner, L.J. Metal ion and substrate binding to bovine galactosyltransferase (1980), Biochemistry, 19, 929-934.
Organisms: Bos taurus
Substrates and products: UDPgalactose + N-acetylglucosamine -> UDP + N-acetyllactosamine
Metals and ions: Mn2+ (required); Mn2+ (binding of two Mn(II) per mol of enzyme in the ternary enzyme-manganese-UDPgalactose complex. The affinity of the enzyme for manganese is much higher in the presence of UDPgalactose than in its absence)
Source tissue: milk

Cummings, R.D.; Cebula, T.A.; Roth, S. Characterization of a galactosyltransferase in plasma membrane-enriched fractions from Balb/c 3T12 cells (1979), J. Biol. Chem., 254, 1233-1240.
Organisms: Mus musculus
Substrates and products: UDPgalactose + glucose -> lactose + UDP (in presence of alpha-lactalbumin); UDPgalactose + N-acetylglucosamine -> UDP + N-acetyllactosamine
Activators (+): alpha-lactalbumin (stimulates transfer of galactose from UDPgalactose to N-acetylgalactosamine)
Inhibitors (-): alpha-lactalbumin (inhibits N-acetyllactosamine synthesis in plasma membrane fraction)
KM: 0.0127 mM for UDPgalactose; 4.6 mM for N-acetylglucosamine
Localisation: membrane (plasma membrane enriched fraction)
Source tissue: BALB/3T12-3 cell

Christner, J.E.; Distler, J.J.; Jourdian, G.W. Biosynthesis of keratan sulfate: purification and properties of a galactosyltransferase from bovine cornea (1979), Arch. Biochem. Biophys., 192, 548-558.
Organisms: Bos taurus
Natural substrates and products: UDPgalactose + N-acetylglucosaminyl at the non-reducing ends of protein-bound oligosaccharides -> ? (biosynthesis of keratan sulfate-like polysaccharides)
Substrates and products: UDP-galactose + methyl 2-acetamido-2-deoxy-beta-D-glucoside -> UDP + beta-D-galactosyl-1,4-beta-1-O-methyl-2-deoxy-2-acetylamido-beta-D-glucopyranoside (76% of the activity with N-acetylglucosamine); UDP-galactose + methyl 2-bromo-acetamido-2-deoxy-beta-D-glucoside -> UDP + beta-D-galactosyl-1,4-1-O-methyl-2-bromo-acetamido-2-deoxy-beta-D-glucoside (75% of the activity with N-acetylglucosamine); UDP-galactose + methyl 2-deoxy-2-benzamido-beta-D-glucoside -> UDP + beta-D-galactosyl-1,4-1-O-methyl-2-deoxy-2-benzamido-beta-D-glucoside (16% of the activity with N-acetylglucosamine); UDPgalactose + 2-acetamido-N-(L-aspart-4-oyl)-1,2-dideoxy-beta-glucoside -> ? (65% of the activity with N-acetylglucosamine); UDPgalactose + agalacto-ovomucoid -> ? (65% of the activity with N-acetylglucosamine); UDPgalactose + agalactokeratan -> ? (agalactokeratan from bovine cornea and nasal septum, at 5% and 13% of the activity with N-acetylglucosamine); UDPgalactose + asialo-agalacto-alpha1-glycoprotein -> ? (42% of the activity with N-acetylglucosamine); UDPgalactose + di-acetylchitobiose -> ? (54% of the activity with N-acetylglucosamine); UDPgalactose + glucose -> lactose + UDP (in presence of alpha-lactalbumin); UDPgalactose + N-acetyl-beta-D-glucosaminyl-glycopeptide -> UDP + beta-D-galactosyl-1,4-N-acetyl-beta-D-glucosaminylglycopeptide (glycoproteins containing terminal nonreducing N-acetylglucosaminyl units); UDPgalactose + N-acetylglucosamine -> UDP + N-acetyllactosamine; UDPgalactose + p-nitrophenyl 2-acetamido-2-deoxy-beta-glucoside -> ? (67% of the activity with N-acetylglucosamine); UDPgalactose + tri-N-acetylchitotriose -> ? (64% of the activity with N-acetylglucosamine)
Metals and ions: Co2+ (activation at 14.9% of the activity with Mn2+); Mn2+ (required); Mn2+ (maximal activity at 4 mM); Mn2+ (Km for MnCl2: 0.34 mM); Zn2+ (activation at 9.2% of the activity with Mn2+)
Activators (+): alpha-lactalbumin (stimulates transfer of galactose from UDPgalactose to N-acetylgalactosamine)
Inhibitors (-): alpha-lactalbumin (inhibits reaction with UDPgalactose and N-acetylglucosamine)
KM: 0.055 mM for UDPgalactose; 2.8 mM for agalactokeratan; 21 mM for D-glucose; 40 mM for N-acetylglucosamine
Specific activity: 10.7 µmol/min/mg
Localisation: soluble
Source tissue: cornea; milk
Subunits: x * 42200, SDS-PAGE
Molecular weight: 42200 Da (x * 42200, SDS-PAGE)
pH optimum: 7.5-10.5

Fleischer, B.; Smigel, M. Solubilization and properties of galactosyltransferase and sulfotransferase activities of Golgi membranes in Triton X-100 (1978), J. Biol. Chem., 253, 1632-1638.
Organisms: Rattus norvegicus
Specific activity: 0.029 µmol/min/mg
Localisation: Golgi apparatus; Golgi membrane; membrane (the enzyme from kidney appears to be an intrinsic membrane protein)
Source tissue: kidney; liver

Tengowski, M.W.; Wassler, M.J.; Shur, B.D.; Schatten, G. Subcellular localization of beta1,4-galactosyltransferase on bull sperm and its function during sperm-egg interactions (2001), Mol. Reprod. Dev., 58, 236-244.
Organisms: Bos taurus
Natural substrates and products: UDPgalactose + N-acetylglucosaminyl at the non-reducing ends of protein-bound oligosaccharides; comment, then products: the enzyme facilitates sperm binding to the oocyte zona pellucida (not stated)
Substrates and products: UDPgalactose + N-acetylglucosaminyl at the non-reducing ends of protein-bound oligosaccharides the enzyme facilitates sperm binding to the oocyte zona pellucida; products: (not stated)
Source tissue: sperm anterior head of sperm head